Enterobactin exporter entS (entS, b0591, UniProt P24077); also called Protein p43

Organism: Escherichia coli K-12 MG1655
Location: Cell inner membrane; Multi-pass membrane protein
General function: Involved in siderophore transport
Specific function: Exports the siderophore enterobactin out of the cell

Pathways
Biosynthesis of siderophore group nonribosomal peptides (PW000760); inner membrane transport (PW000786); Biosynthesis of siderophore group nonribosomal peptides (ec01053)

Metabolites
Enterochelin; Hydrogen ion

References
PMID 9278503, PMID 1787794, PMID 15919996, PMID 12068807, PMID 16738553, PMID 1838574